MNXR170597: 2-polyprenylphenol 6-hydroxylase

Reaction: a 2-(all-trans-polyprenyl)phenol + O2 + NADPH = a 3-(all-trans-polyprenyl)benzene-1,2-diol + NADP(+) + H2O
Not balanced or not checked.
EC numbers: 1.14.13.240 (2-polyprenylphenol 6-hydroxylase)

The same reaction in each source database:
- Rhea 55892: a 2-(all-trans-polyprenyl)phenol + NADPH + O2 + H(+) = a 3-(all-trans-polyprenyl)benzene-1,2-diol + NADP(+) + H2O
